# ZNF180 protein (gene ZNF180, UniProt A6QP07, BMDBP01788)

Organism: Bos taurus
Type: enzyme
General function: Involved in nucleic acid binding

## Associated metabolites
trans-Aconitic acid; Zinc